Role of CCN Proteins in Breast Cancer: Therapeutic Advances and Perspectives
Potential Role of CCN Proteins in Breast Cancer: Therapeutic Advances and Perspectives. Kazi Ahsan Ahmed, et al. Curr Oncol. 2021 Dec;28(6):4972-4985. PMC8700172, F2

Potential pharmacological agent for breast cancer therapies. This schematic diagram illustrates Zoledronic acid (ZOL) and Epilgallocatechin-3-gallate (EGCG) obstructing breast cancer progression and metastasis by targeting CCN1 and CCN5 proteins. ZOL, DEX and EGCG play significant roles in inhibiting breast tumor formation, proliferation and metastasis. ZOL inhibits the CCN1 protein expression through FOXO3a activation in the Triple Negative Breast Cancer. DEX reestablished the CCN5 expression, which can block the TGF-β signaling pathway associated with EMT and induce metastasis suppressor protein Nm23-H1 in the ER-negative breast cancer and the EGCG from green tea, suppresses the CCN5 protein expression in the Triple Negative Breast Cancer.
